Organism: Rattus norvegicus
Source: CORUM
Cell line: brain
Purification: anti bait coimmunoprecipitation
Reference: PMID 8090221

Subunits (2):
- Cdk5 (cyclin-dependent kinase 5): Cyclin-dependent-like kinase 5
- Cdk5r1 (cyclin-dependent kinase 5 regulatory subunit 1): Cyclin-dependent kinase 5 activator 1

Complex: Cdk5-Cdk5r1 complex
p35 activates the Cdk5 kinase.
Synonyms: p35-Cdk5 complex
Functions: signaling
